Transcription factor: Edn1 (endothelin 1)
Species: Mus musculus
Database: TRRUST v2
Content: regulatory links found by sentence-based text mining and checked by hand

Repressed targets (1):
- Ren1 (renin 1 structural): PMID 14761860
